MIBiG BGC0000395: nocardicin A

Organism: Nocardia uniformis subsp. tsuyamanensis (NCBI taxon 96045)
Biosynthetic class: NRPS, Type I
Locus: AY541063.1
Annotation: completeness unknown, quality questionable.

Compounds
- nocardicin A: C23H24N4O9, 500.1543 Da; SMILES NC(CCOC1=CC=C(C=C1)C(=NO)C(=O)NC1CN(C(C(O)=O)C2=CC=C(O)C=C2)C1=O)C(O)=O; bioactivity: antibacterial; database ids npatlas:NPA07538, pubchem:6419429

Genes, in cluster order
- nocN (AAT09795.1; 376 aa, + strand): NocN
- nocR (AAT09796.1; 582 aa, + strand): NocR. predicted role: regulatory
- nocL (AAT09797.1; 398 aa, + strand): NocL. predicted role: biosynthetic, additional; domains p450
- nocK (AAT09798.1; 344 aa, - strand): NocK. predicted role: biosynthetic, additional; domains PF00561, Peptidase_S9
- nocJ (AAT09799.1; 327 aa, - strand): NocJ. predicted role: biosynthetic, additional; domains PALP
- nocI (AAT09800.1; 73 aa, - strand): NocI. predicted role: biosynthetic, additional
- nocH (AAT09801.1; 408 aa, + strand): NocH. predicted role: transport
- nocG (AAT09802.1; 431 aa, - strand): NocG. predicted role: biosynthetic, additional; domain order Aminotran_1_2
- nocF (AAT09803.1; 345 aa, - strand): NocF
- nocA (AAT09804.1; 3692 aa, + strand): NocA. predicted role: biosynthetic; domain order AMP-binding - PCP - Condensation_LCL - AMP-binding - PCP - Condensation_LCL - AMP-binding - PCP - Epimerization - Condensation_DCL
- nocB (AAT09805.1; 1925 aa, + strand): NocB. predicted role: biosynthetic; domain order AMP-binding - PCP - Condensation_DCL - AMP-binding - PCP - Thioesterase
- nat (AAD46393.1; 301 aa, + strand): nocardicin 3-amino-3-carboxypropyl transferase
- nocD (AAT09806.1; 185 aa, + strand): NocD. predicted role: biosynthetic, additional
- nocE (AAT09807.1; 1414 aa, + strand): NocE

Assembly line
Modules named Unk have no recorded position, so they may be out of order or listed twice.
Module Unk01 on nocA (NRPS type1): adenylation selecting 4-hydroxyphenylglycine [ATP-PPi exchange assay [doi:10.1021/ja307710d]]
Module Unk02 on nocA (NRPS type1): adenylation selecting arginine [ATP-PPi exchange assay [doi:10.1021/ja307710d]]
Module Unk03 on nocA (NRPS type1): adenylation selecting 4-hydroxyphenylglycine [ATP-PPi exchange assay [doi:10.1021/ja307710d]]
Module Unk04 on nocB (NRPS type1): adenylation selecting serine [ATP-PPi exchange assay [doi:10.1021/ja307710d]]
Module Unk05 on nocB (NRPS type1): adenylation selecting 4-hydroxyphenylglycine [ATP-PPi exchange assay [doi:10.1021/ja307710d]]

References: doi:10.1016/j.chembiol.2004.04.012, doi:10.1021/ja307710d